Organism: Homo sapiens

Regulation collected from pathway and interaction resources:
- AR (Androgen receptor) regulates transcription of [this gene product] [HTRIdb; PMID 20610535]
- FOXP3 (Forkhead box protein P3) regulates transcription of [this gene product] [HTRIdb; PMID 20554955]

Intercellular roles and location: transmembrane

Target: TMEM244
Identifier: Q5VVB8
Protein name: Putative transmembrane protein 244